# References for The P7 Phage Holin LydD (LydD) Family (TC 1.E.64)

Bednarek, A., A. Cena, W. Izak, J. Bigos, and M. Łobocka. (2022). Functional Dissection of P1 Bacteriophage Holin-like Proteins Reveals the Biological Sense of P1 Lytic System Complexity. Int J Mol Sci 23:.
Rodea M, G.E., E. González-Villalobos, M.D.R. Espinoza-Mellado, U. Hernández-Chiñas, C.A. Eslava-Campos, J.L. Balcázar, and J. Molina-López. (2024). Genomic analysis of a novel phage vB_SenS_ST1UNAM with lytic activity against Salmonella enterica serotypes. Diagn Microbiol Infect Dis 109: 116305.